Acarbose and validamycin biosynthesis (SABIO-RK pathway)

1. dTDP-4-amino-4,6-dideoxy-D-glucose + 2-Oxoglutarate <-> L-Glutamate + dTDP-4-dehydro-6-deoxy-D-glucose
   dTDP-4-amino-4,6-dideoxy-D-glucose transaminase (EC 2.6.1.33): Escherichia coli vioA (Q9XCW4); Shigella dysenteriae vioA (Q6U1I3)
   cofactors: Pyridoxal phosphate
2. D-Glucose 1-phosphate + dTTP <-> Diphosphate + dTDPglucose
   UTP---glucose-1-phosphate uridylyltransferase (EC 2.7.7.9): Escherichia coli
3. alpha-D-Glucose 1-phosphate + dTTP <-> Diphosphate + dTDP-D-glucose
   glucose-1-phosphate thymidylyltransferase (EC 2.7.7.24): Aneurinibacillus thermoaerophilus rmlA (Q9AGY4); Salmonella typhimurium rmlA (P26393)
   cofactors: Mg2+
4. dTDPglucose <-> H2O + dTDP-4-dehydro-6-deoxy-D-glucose
   dTDP-glucose 4,6-dehydratase (EC 4.2.1.46): Saccharopolyspora erythraea; Salmonella typhimurium rfbB (P26391)
   cofactors: NAD+
5. dTDPglucose <-> H2O + 4,6-Dideoxy-4-oxo-dTDP-D-glucose
6. dTDP-D-glucose <-> H2O + 4,6-Dideoxy-4-oxo-dTDP-D-glucose
7. dTDP-D-glucose <-> H2O + dTDP-4-dehydro-6-deoxy-D-glucose
   dTDP-glucose 4,6-dehydratase (EC 4.2.1.46): Aneurinibacillus thermoaerophilus rmlB (Q93F85); Escherichia coli rfbB (P55293)